Pathway: oxidative phosphorylation
Organism: Anopheles quadrimaculatus (Common malaria mosquito)

Class: Energy metabolism

Member: Cytochrome c oxidase subunit 1, gene COI, UniProt P33504, EC 7.1.1.9
  4 Fe(II)-[cytochrome c] + O2 + 8 H(+)(in) => 4 Fe(III)-[cytochrome c] + 2 H2O + 4 H(+)(out) [RHEA:11436]
  Cofactors: heme, Cu cation
  Location: Mitochondrion inner membrane; Multi-pass membrane protein
  Evidence for the pathway: by similarity
